Pathway figure: miR-7 playing a neuroprotective role in PD
Paper: MicroRNAs: Game Changers in the Regulation of α-Synuclein in Parkinson's Disease. Liang Zhao, et al. Parkinsons Dis. 2019;2019:1743183. PMC6525811, F1
Possible Homo sapiens genes, matched automatically to the figure's text: RELA, KEAP1, NLRP3

Caption: miR-7 playing a neuroprotective role in PD. miR-7 has multiple direct targets, including α-syn, Bax, Sir2, RelA, Nlrp3, VDAC1, and Keap1. By directly targeting the 3′-UTR of α-syn, miR-7 significantly reduces α-syn expression. miR-7 downregulates Nlrp3 through direct targeting and inhibiting α-syn upstream, resulting in decreased levels of IL-1β and IL-18 and alleviating neuroinflammation. In another pathway, miR-7 inhibits Bax and Sir2 expression, preventing apoptosis. Additionally, miR-7 downregulates RelA, which causes downstream upregulation of NF-κB and Glut3, resulting in the activation of gene expression in glycolysis and NF-κB pathways. Moreover, by directly targeting VDAC1, miR-7 activates mitochondrial function. miR-7 also reduces reactive oxygen species (ROS) via the Keap1-Nrf2 pathway. All of the above contribute to the neuroprotective roles of miR-7 in PD.
